COPS8: innate immunity interactions
Curated in InnateDB. Organism: Homo sapiens.

- NEDD8 physically associates with COPS8 (physical association). anti tag coimmunoprecipitation, epithelial cell, embryonic kidney cell line, PMID 21145461